# PDZD11
Organism: Homo sapiens
Identifier: Q5EBL8
Protein name: PDZ domain-containing protein 11

Regulation collected from pathway and interaction resources:
PLEKHA7 (Pleckstrin homology domain-containing family A member 7) activates PDZD11 [SIGNOR; PMID 30463011]
Binding partners, no direction known: ATP7A [HPRD, IntAct, Lit-BM-17, SPIKE; PMID 16051599]; PLEKHA5 [HuRI, IntAct; PMID 25416956, 32296183]

Intercellular roles and location: ecm, extracellular, intracellular, plasma membrane, receptor, secreted
NetPath pathways: Epidermal growth factor receptor (EGFR)